Pronephros development enabled by grk4 Drer
GO-CAM causal activity model. Organism: Danio rerio.

Activities:
1. activity of grk4 [mutant phenotype: PMID 36810260]
   is causally upstream of or within pronephros development [mutant phenotype: PMID 36810260]
2. activity of grk4 [mutant phenotype: PMID 36810260]
   is causally upstream of or within cilium organization [mutant phenotype: PMID 36810260]
Other statements:
- cilium organization
- grk4
- molecular_function
- pronephros development

Gene products: grk4